Relations of Homo sapiens SNORD22 in Comparative Toxicogenomics Database, through Pathway Commons

SNORD22 is affected by 5-fluorouracil [PMID 17039268]; Arsenic Trioxide [PMID 20458559]; Resveratrol [PMID 23557933, 26667767]; aflatoxin B1 [PMID 27153756]; alpha phellandrene [PMID 25075043]; benzo[a]pyrene [PMID 27901495]; bisphenol A [PMID 30903817]; cisplatin [PMID 27392435]; crotonaldehyde [PMID 20471460]; doxorubicin [PMID 29803840]; lipopolysaccharide [PMID 26667767]; melphalan [PMID 22363485].